3-{[(2S,3S,4S,5R)-2-amino-3,4,6-trihydroxy-5-phosphohexyl]amino}-5-hydroxybenzoyl-[acp] (cpd48436) in ModelSEED biochemistry

formula C27H44N5O17P2R2S, charge -1; SMILES *[NH2+][C@@H](COP(=O)([O-])OCC(C)(C)[C@@H](O)C(=O)NCCC(=O)NCCSC(=O)c1cc(O)cc(NC[C@H]([NH3+])[C@H](O)[C@H](O)[C@@H](CO)OP(=O)([O-])[O-])c1)C(*)=O

MetaCyc 2-Amino-4OH-Hexamino-P-benzoyl-ACP

Formed in:
- ATP + 3-{[(2S,3S,4S,5R)-2-amino-3,4,5,6-tetrahydroxyhexyl]amino}-5-hydroxybenzoyl-[acp] <=> ADP + H+ + 3-{[(2S,3S,4S,5R)-2-amino-3,4,6-trihydroxy-5-phosphohexyl]amino}-5-hydroxybenzoyl-[acp] (rxn57377)
Consumed in:
- 3-{[(2S,3S,4S,5R)-2-amino-3,4,6-trihydroxy-5-phosphohexyl]amino}-5-hydroxybenzoyl-[acp] <=> H2O + Phosphate + (4S,6S,7R,8S)-7,10-dihydroxy-8-(hydroxymethyl)-2,5-diazatricyclo[7.4.0.04,6]trideca-1(9),10,12-triene-12-carboxy-[acp] (rxn59436)